Reactions and enzymes of one metabolic pathway
-  (EC 2.4.1); anthocyanidin 3-O-glucoside 2''-O-glucosyltransferase (EC 2.4.1.297): UDP-alpha-D-glucose + delphinidin 3-O-beta-D-glucoside = UDP + delphinidin 3-O-sophoroside
   note: natural substrates
   ids: KEGG R07879; MetaCyc RXN-8178; BRENDA BS435915
Gene names in square brackets are Swiss-Prot proteins with that EC number.

Pathway: superpathway of anthocyanin biosynthesis (from delphinidin 3-O-glucoside) (MetaCyc pathway; reactions matched in BKMS-react)